TEKT4: innate immunity interactions
Curated in InnateDB. Organism: Homo sapiens.

- ALAS1 interacts with TEKT4 (physical association). two hybrid, PMID 25416956
- SLC25A6 interacts with TEKT4 (physical association). two hybrid, PMID 25416956